Level of organisation: Molecular
Component: process cell differentiation (GO:0030154), action abnormal
Component: process cell surface receptor signaling pathway (GO:0007166), action increased
Upstream events: Increase, Glucocorticoid receptor activation; Increase, Oxidative Stress
Downstream events: Altered Bone Cell Homeostasis
Taxa (evidence): human (moderate), rat (moderate), mouse (moderate), Vertebrates (high)
Life stages: All life stages (moderate)
Sex: Unspecific (low)

Name: Altered Cell Differentiation Signaling
Key event 2245, AOP-Wiki

Part of:
- Glucocorticoid Receptor Agonism Leading to Impaired Fin Regeneration (AOP 334, as key event)
- Deposition of energy leading to occurrence of bone loss (AOP 482, as key event)

How it works:
Cell differentiation pathways are the processes through which unspecialized cells, such as stem cells, develop into specialized cells with distinct functions (Soumelis and Liu, 2006). These pathways are tightly regulated by a complex interplay of signaling molecules and their receptors, the binding dynamics of transcription factors, and epigenetic modifications. Signaling molecules like growth factors and cytokines bind to cell surface receptors, triggering intracellular cascades that activate specific transcription factors. Transcription factors regulate dynamically during cell differentiation, they can be classified as static, dynamic, enhanced and suppressed states. These transcription factors then bind to DNA, regulating the expression of genes necessary for the specialized function of the cell. Epigenetic modifications, such as DNA methylation and histone modification, further ensure that the gene expression patterns are stably maintained over cell divisions (Tanabe, 2015).
Disruptions in cell differentiation pathways can occur due to various mechanisms, including genetic mutations, epigenetic alterations, and environmental factors. Mutations in genes encoding signaling molecules, receptors, or transcription factors can lead to aberrant activation or suppression of these pathways, preventing proper cell differentiation. Epigenetic alterations, such as aberrant DNA methylation or histone modification patterns, can also result in inappropriate gene expression, further hindering the differentiation process (Miller and Grant, 2013). Environmental factors, including exposure to toxins, radiation, or pathogens, can induce oxidative stress or DNA damage, leading to the activation of stress response pathways that interfere with normal differentiation. Persistent activation or inhibition of these pathways can lead to aberrant cell fate decisions (Kharrazian, 2021). These disruptions can have significant consequences, contributing to developmental disorders, cancer, and other diseases (Wu et al., 2023).
Additional text by Alexander Cole for application in AOP 334:
Unlike mammals, teleost fish are able to regenerate damaged tissues such as fins. The molecular events of fin regeneration have been well characterized, and feature processes involving multiple intracellular communications such as sonic hedgehog, bone morphometric protein (BMP)/Activin, TGF-β/SMAD, and wnt/β-catenin signalling pathways (Stewart et al., 2014; Wehner & Weidinger, 2015). These pathways may be disrupted through various mechanisms, consequentially inhibiting fin regeneration. For example, the Cripto-1 protein binds to TGF- β and activin receptors as a co-receptor, mediating cellular signalling (Garland et al., 2019; Ravisankar et al., 2011). Additionally, the TSC22d3 may inhibit intracellular signalling via suppressing the immune response typically following injury (Cheng et al., 2014;Cole et al., 2025; Ronchetti et al., 2015). End of Addition.
Key Differentiation Pathways: Description and Components for Measurement
WNT/β-Catenin Pathway:
The WNT/β-Catenin pathway plays a role in regulating the differentiation of various cell types by controlling gene expression. It is crucial for embryonic development, tissue homeostasis, and stem cell maintenance (Clevers et al., 2014). In particular, WNT signalling regulates bone cell homeostasis, and activation of this pathway results in increased bone mass and strength (Baron and Kneissel, 2013). The pathway is activated by WNT proteins binding to Frizzled receptors and LRP5/6 co-receptors, leading to the stabilization and nuclear translocation of β-catenin (Qin et al. 2024). One key component of this pathway is WNT Ligands, secreted proteins which initiate the signaling cascade. WNT ligands are lipid modified and have a variety of roles in embryonic development (Basson, 2012). Frizzled receptors are cell surface receptors that bind to WNT ligands. β-Catenin acts as the central mediator that enters the nucleus to activate target gene transcription, and TCF/LEF transcription factors bind to β-catenin to regulate gene expression (Nusse and Clevers, 2017; Steinhart and Angers, 2018).
Notch Pathway:
The Notch pathway plays a role in cell differentiation by influencing cell fate decisions, particularly in the nervous system, blood cells, and epithelial cells (Brandstadter and Maillard. 2019). The pathway also is a key contributor in maintaining cell polarity, proliferation, apoptosis and epithelial-mesenchymal transition (Parambath et al., 2024) This pathway operates through direct cell-cell interactions and is activated when Notch receptors on one cell bind to Delta or Jagged ligands on an adjacent cell. This binding triggers the cleavage of the Notch receptor and releases the Notch Intracellular Domain (Basson, 2012). The NICD then translocates to the nucleus, where it associates with the transcriptional regulator RBP-Jκ to activate target genes. Key components of this pathway include the transmembrane Notch receptors (Notch1-4) and their ligands, Delta and Jagged, which are essential for the pathway's activation and function (Miyamoto and Weinmaster. 2009)
Hedgehog Pathway:
The Hedgehog pathway is essential for the differentiation and development of various tissues, including the neural tube, limbs, and skin, as well as helping to maintain stem cells in adults. Activation of this pathway begins when Hedgehog ligands bind to the Patched (PTCH) receptor. This binding alleviates PTCH's inhibition of the Smoothened (SMO) receptor, thereby activating downstream signaling (Carballo et al. 2018). A key component of the Hedgehog pathway includes the Hedgehog ligands (Sonic, Indian and Desert), which are secreted proteins that initiate the pathway (Basson, 2012). The PTCH receptor inhibits the pathway in the absence of these ligands, while the SMO receptor activates the pathway once Hedgehog binds to PTCH. GLI transcription factors then regulate target gene expression in response to the activation of the pathway (Briscoe and Therond, 2013).
TGF-β/SMAD pathway:
The TGF-β/SMAD pathway is important for the differentiation of various cell types, including mesenchymal, epithelial, and immune cells. It also plays significant roles in cell proliferation, apoptosis, and extracellular matrix production (Flanders et al., 2009). Activation of this pathway occurs when TGF-β ligands bind to type II and type I serine/threonine kinase receptors, leading to the phosphorylation and activation of SMAD proteins. The key components of this pathway include TGF-β ligands, which are transforming growth factor-beta (TGF-β) proteins that initiate signaling, and the type I and II receptors that propagate the signal. Upon activation, receptor-regulated SMADs (SMAD2/3) are phosphorylated and form complexes with the common-mediator SMAD (SMAD4). These complexes then regulate gene expression to mediate the pathway's effects (Derynck and Zhang, 2003).
JAK-STAT Pathway:
The JAK-STAT pathway mediates responses to cytokines and growth factors, thereby influencing the differentiation of immune cells, hematopoietic cells, and other cell types. Activation of this pathway begins when cytokines bind to their receptors, leading to the activation of Janus Kinases (JAKs) (Hu et al. 2023). JAKs phosphorylate signal transducers and activators of transcription (STATs), allowing them to dimerize and translocate to the nucleus to regulate gene expression (Garrido-Trigo and Salas. 2019). Cytokine receptors are key components of the JAK-STAT pathway, which bind cytokines and activate JAKs. Other key components include JAKs, which are tyrosine kinases responsible for phosphorylating and activating STATs, and STATs which are transcription factors that mediate gene expression in response to cytokine signaling (Bezbradica and Medzhitov, 2009).
Hippo Pathway:
The Hippo pathway plays a role in controlling organ size by regulating cell proliferation, apoptosis, and stem cell self-renewal. It also influences the differentiation of various cell types. Activation of this pathway involves a kinase cascade that ultimately phosphorylates and inactivates the transcriptional co-activators YAP and TAZ. Key components of the Hippo pathway include MST1/2 (Mammalian Ste20-like Kinase), which initiates the kinase cascade, and LATS1/2 (Large Tumor Suppressor Kinase), which phosphorylate and inhibit YAP/TAZ (Zhou et al. 2024). When not phosphorylated, yes-associated protein/ transcriptional co-activator with PDZ-binding motif (YAP/TAZ) act as transcriptional co-activators that regulate gene expression. They partner with TEAD (TEA Domain Transcription Factors) to regulate target gene expression, thereby influencing cell behaviour and fate.
ERK/MAPK pathway:
The ERK/MAPK pathway is essential for regulating cell proliferation, differentiation, and survival, playing a pivotal role in the differentiation of various cell types in response to growth factors and other extracellular signals. Activation of this pathway involves a kinase cascade where MAPK/ERK is activated by MEK, which is in turn activated by RAF (Bahar et al. 2023). Key components of the ERK/MAPK pathway include RAF (Rapidly Accelerated Fibrosarcoma Kinase), which initiates the kinase cascade, and MEK (MAPK/ERK Kinase), which activates ERK through phosphorylation. ERK (Extracellular Signal-Regulated Kinase) then phosphorylates various target proteins, including transcription factors such as ELK1 and c-FOS, to regulate gene expression and influence cell behaviour (Arthur and Ley, 2013; Yue and López, 2020).
Additional text by Alexander Cole for application in AOP 334:
BMP/Activin Signalling Pathway:
Fin regeneration reliant on bone BMP signaling, regulating osteocyte differentiation and proliferation by inducing runx2a transcription, and activin signaling pathway which regulatses blastemal cell proliferation (Nakashima et al., 2002; Wehner & Weidinger, 2015). BMPs & Activins are both belong to the TGF-β superfamily and signal via SMAD phosphorylation (Moura et al., 2013). Structually, activin is a dimeric protein composed of two β subunits. These subunits – either βA or βB – dictate the specific type of activin depending on their pairing. Functionally, activins have different function depending on the tissue in which they are acting (Kaneko, 2016) Activin plays a large role in cancer metastasis, immune response, inflammation and cell migration (Kang & Shyr, 2011). Although activin binding specificity is species dependent, the receptor is highly conserved across taxa. Activin's role in cell migration is also conserved across species (Hinck, 2012). End of addition.

How it is measured or detected:
Pathway | Method of Measurement | Description | Reference | OECD Approved Assay
WNT/β-Catenin | Western Blot | Detects β-catenin protein levels by using specific primary antibodies. | Zhang et al., 2019 | No
| Immunofluorescence | Evaluated β-catenin expression in the nucleus and cytoplasm | Rong et al., 2022 | No
| qPCR | Measures expression of Wnt/β-catenin signaling pathway-related genes and mRNA levels. | Wang et al., 2023 | No
| Luciferase reporter assay | Evaluates WNT/β-catenin pathway activity by performing reporter gene assays with luciferase expression vectors containing wild-type and mutant TCF/LEF binding sites, comparing luciferase activities | Fröhlich et al., 2023 | No
Notch | qPCR | Quantifies mRNA levels of Notch1,3 and 4 as well as notch signalling downstream targets. | Ibrahim et al., 2017 | No
| Immunofluorescence | Evaluated notch fluorescence levels using anti-Notch1 primary antibody | Rong et al., 2022 | No
| Western Blot | Measures protein expression of Notch1 using bicinchoninc acid protein assay kit. | Rong et al., 2022 | No
Hedgehog | Immunohistochemistry | Measures expression of levels of SHH pathway members. | Ke et al., 2020 | No
| Western Blot | Detects GLI protein levels and their activation state. | Ke et al., 2020 | No
TGF-β/SMAD | ELISA | Quantifies TGF-β ligand concentration in samples. | Rouce et al., 2016 | No
| Immunofluorescence | Visualizes nuclear vs. cytoplasmic localization of SMAD2/3. | Liu et al, 2016 | No
| Western Blot | Detects phosphorylation status of SMAD2/3 proteins. | Liu et al., 2016 | No
| qRT-PCR | Quantifies mRNA levels of AKT1 and PI3K. | Xia and Tang 2023 | No
JAK-STAT | Western Blot | Measures levels of JAK2 and STAT3. | Broughton and Burfoot, 2001; Mao et al., 2023 | No
| Electrophoretic Mobility Shift Assay (EMSA) | Measures DNA-binding activity of STAT proteins to specific response elements. | Broughton and Burfoot; Jiao et al., 2003 | No
Hippo | Western Blot | Detects expression levels of Hippo pathway proteins. | Wang et al., 2024; Chen et al., 2020 | No
| Immunofluorescence | Visualizes nuclear vs. cytoplasmic localization of Hippo pathway expression. | Chen et al., 2020; | No
| Chromatin immunoprecipitation (ChIP) | Measures expression of genes regulated by the Hippo pathway. | Wang et al., 2024; | No
ERK/MAPK | Western Blot | Detects the phosphorylation state of MAPK family members (ERK, JNK, p38), indicating activation. | Tan et al. 2022; Xia and Tang 2023 | No
| qRT-PCR | Quantifies mRNA levels of JNK, MAPK1(ERK), and MAPK14(p38) | Xia and Tang 2023 | No

Taxonomic applicability:
Taxonomic applicability: Altered signaling is applicable to all animals as cell signaling occurs in animal cells. This includes vertebrates such as humans, mice and rats (Nair et al., 2019).
Life stage applicability: Life stage applicability is pathway dependent.
Sex applicability: This key event is not sex specific.
Evidence for perturbation by a stressor: Multiple studies show that signaling pathways can be disrupted by many types of stressors including ionizing radiation and altered gravity (Su et al., 2020; Yentrapalli et al., 2013).

References:
Arthur, J. S. and S. C. Ley (2013), “Mitogen-activated protein kinases in innate immunity”, Nature Reviews Immunology, Vol. 13/9, Springer, New York, https://doi.org/10.1038/nri3495
Bahar, M. E., Kim, H. J., and Kim, D. R. (2023), “Targeting the RAS/RAF/MAPK pathway for cancer therapy: from mechanism to clinical studies. Signal transduction and targeted therapy, Vol. 8/1, https://doi.org/10.1038/s41392-023-01705-z
Baron, R. and M. Kneissel (2013), “WNT signaling in bone homeostasis and disease: from human mutations to treatments”, Nature medicine, Vol. 19/2, doi:10.1038/nm.3074
Basson, M. A. (2012), “Signaling in cell differentiation and morphogenesis”, Cold Spring Harbor perspectives in biology, Vol. 4/6, doi:10.1101/cshperspect.a008151
Bezbradica, J. S. and R. Medzhitov (2009), “Integration of cytokine and heterologous receptor signaling pathways”, Nature immunology, Vol. 10, https://doi.org/10.1038/ni.1713
Briscoe, J. and P. P. Therond (2013), “The mechanisms of Hedgehog signalling and its roles in development and disease”, Nature Reviews Molecular Cell Biology, Vol. 14/7, Springer, London, https://doi.org/10.1038/nrm3598
Carballo, G. B. et al. (2018), “A highlight on Sonic hedgehog pathway”. Cell communication and signaling : CCS, Vol 16/1. https://doi.org/10.1186/s12964-018-0220-7
Chen, Y. et al. (2020), “Systematic analysis of the Hippo pathway organization and oncogenic alteration in evolution”, Scientific reports, Vol. 10/1, Springer, London, https://doi.org/10.1038/s41598-020-60120-4
Cheng, Q., Morand, E., & Yang, Y. H. (2014). Development of novel treatment strategies for inflammatory diseases—Similarities and divergence between glucocorticoids and GILZ. Frontiers in Pharmacology, 5, 169.
Cheng, Y. P. et al. (2017), “Acid sphingomyelinase/ceramide regulates carotid intima-media thickness in simulated weightless rats”, Pflugers Archiv European Journal of Physiology, Vol. 469, Springer, New York, https://doi.org/10.1007/s00424-017-1969-z
Clevers, H. et al. (2014), “Stem cell signaling. An integral program for tissue renewal and regeneration: Wnt signaling and stem cell control”, Science (New York, N.Y.), Vol. 346/6205, American Association for the Advancement of Science, New York https://doi.org/10.1126/science.1248012
Cole, A.R., Ankley, G.T., Cavallin, J.E., Collins, J.R., Jensen, K.M., Kahl, M.D., Kasparek, A.J., Kwon, B.R., Shmaitelly, Y.M., Langan, L.M., Villeneuve, D.L., Brooks, B.W. (2025) Inhibition of Fin Regeneration in Fathead Minnow (Pimephales promelas) by a Potent Synthetic Glucocorticoid, and Development of Adverse Outcome Pathway 334. Environmental Science and Technology. In Review.
Derynck, R. and Y. E. Zhang (2003), “Smad-dependent and Smad-independent pathways in TGF-beta family signalling”, Nature, Vol. 425/6958, Springer, London, https://doi.org/10.1038/nature02006
Flanders, K. C. and L. M. Wakefield (2009), “Transforming growth factor-(beta)s and mammary gland involution; functional roles and implications for cancer progression”, Journal of mammary gland biology and neoplasia, Vol. 14/2, Springer, London, https://doi.org/10.1007/s10911-009-9122-z
Fröhlich, J., Rose, K., and Hecht, A. (2023), “Transcriptional activity mediated by β-CATENIN and TCF/LEF family members is completely dispensable for survival and propagation of multiple human colorectal cancer cell lines”, Scientific reports, Vol.13, https://doi.org/10.1038/s41598-022-27261-0
Garland, M. A., Sengupta, S., Mathew, L. K., Truong, L., de Jong, E., Piersma, A. H., La Du, J., & Tanguay, R. L. (2019). Glucocorticoid receptor-dependent induction of cripto-1 (one-eyed pinhead) inhibits zebrafish caudal fin regeneration. Toxicology Reports, 6, 529–537. https://doi.org/10.1016/j.toxrep.2019.05.013
Garrido-Trigo, A., and Salas, A. (2020), “Molecular Structure and Function of Janus Kinases: Implications for the Development of Inhibitors”, Journal of Crohn's & colitis, Vol. 14. https://doi.org/10.1093/ecco-jcc/jjz206
Hinck AP. 2012. Structural studies of the TGF-Bs and their Receptors - insights into evolution of the TGF-B superfamily. Federation of European Biochemical Societies Letters 586: 1860-1870. doi.10.1016/j.febslet.2012.05.028
Hu, Q., et al. (2023), “JAK/STAT pathway: Extracellular signals, diseases, immunity, and therapeutic regimens”, Frontiers in bioengineering and biotechnology, Vol.11, Frontiers, Lausanne, 1110765. https://doi.org/10.3389/fbioe.2023.1110765
Ibrahim, S. A., et al. (2017), “Syndecan-1 is a novel molecular marker for triple negative inflammatory breast cancer and modulates the cancer stem cell phenotype via the IL-6/STAT3, Notch and EGFR signaling pathways”, Molecular cancer, Vol.16 https://doi.org/10.1186/s12943-017-0621-z
Kaneko H, 2016. Handbook of Hormones: Pages 295-297, e33B-2.
Kang HY, Shyr CR. 2011. Activins and Cell Migration. Vitamins and Hormons 85: 129-48. doi: 10.1016/B978-0-12-385961-7.00007-X.
Ke, B. et al. (2020), “Sonic Hedgehog/Gli1 Signaling Pathway Regulates Cell Migration and Invasion via Induction of Epithelial-to-mesenchymal Transition in Gastric Cancer”, Journal of Cancer, Vol. 11/13, https://doi.org/10.7150/jca.42900
Kharrazian D. (2021), “Exposure to Environmental Toxins and Autoimmune Conditions”, Integrative medicine (Encinitas, Calif.), Vol. 20/2.
Liu, L. et al. (2016), “Smad2 and Smad3 have differential sensitivity in relaying TGFβ signaling and inversely regulate early lineage specification”, Scientific reports, Vol. 6, Springer, London, https://doi.org/10.1038/srep21602
Miller, J. L. and P. A. Grant (2013), “The role of DNA methylation and histone modifications in transcriptional regulation in humans”, Sub-cellular biochemistry, Vol. 61, https://doi.org/10.1007/978-94-007-4525-4_13
Miyamoto, A, and G. Weinmaster (2009), “Notch Signal Transduction: Molecular and Cellular Mechanisms”, Encyclopedia of Neuroscience, https://doi.org/10.1016/B978-008045046-9.01026-3
Moura, J., Da Silva, L., Cruz, M. T., & Carvalho, E. (2013). Molecular and cellular mechanisms of bone morphogenetic proteins and activins in the skin: potential benefits for wound healing. Archives of dermatological research, 305, 557-569.
Nair, A. et al. (2019), “Conceptual Evolution of Cell Signaling”, International journal of molecular sciences, Vol. 20/13, Multidisciplinary Digital Publishing Institute, Basel, https://doi.org/10.3390/ijms20133292
Nakashima, K.; Zhou, X.; Kunkel, G.; Zhang, Z.; Deng, J. M.; Behringer, R. R.; de Crombrugghe, B. The Novel Zinc Finger-Containing Transcription Factor Osterix Is Required for Osteoblast Differentiation and Bone Formation. Cell 2002, 108 (1), 17–29. https://doi.org/10.1016/S0092-8674(01)00622-5.
Nusse, R. and H. Clevers (2017), “Wnt/β-Catenin Signaling, Disease, and Emerging Therapeutic Modalities”, Cell, Vol. 169/6, Elsevier, Amsterdam, https://doi.org/10.1016/j.cell.2017.05.016
Parambath, S. et al. (2024), “Notch Signaling: An Emerging Paradigm in the Pathogenesis of Reproductive Disorders and Diverse Pathological Conditions”, International journal of molecular sciences, Vol. 25, Multidisciplinary Digital Publishing Institute, Basel, https://doi.org/10.3390/ijms25105423
Qin, et al. (2024), “Canonical and noncanonical Wnt signaling: Multilayered mediators, signaling mechanisms and major signaling crosstalk”, Genes & Disease, Vol. 11, https://doi.org/10.1016/j.gendis.2023.01.030.
Ravisankar V, Signh TP, Manoj N. 2011. Molecular evolution of the EGF-CFC protein family. Gene, 428:43-50. doi:10.1016/j.gene.2011.05.007
Ronchetti, S., Migliorati, G., & Riccardi, C. (2015). GILZ as a Mediator of the Anti-Inflammatory Effects of Glucocorticoids. Frontiers in Endocrinology, 6, 170.
Rong, X. et al. (2022), “ED-71 Prevents Glucocorticoid-Induced Osteoporosis by Regulating Osteoblast Differentiation via Notch and Wnt/β-Catenin Pathways”, Drug design, development and therapy, Vol. 16, https://doi.org/10.2147/DDDT.S377001
Rouce, R. et al. (2016), “The TGF-β/SMAD pathway is an important mechanism for NK cell immune evasion in childhood B-acute lymphoblastic leukemia”, Leukemia, Vol. 30/4, Springer, London, https://doi.org/10.1038/leu.2015.327
Sita, G. et al. (2023), “The Unfolded Protein Response in a Murine Model of Alzheimer's Disease: Looking for Predictors”, International journal of molecular sciences, Vol. 24/22, Multidisciplinary Digital Publishing Institute, Basel, https://doi.org/10.3390/ijms242216200
Soumelis, V. and Y. J. Liu (2006), “From plasmacytoid to dendritic cell: morphological and functional switches during plasmacytoid pre-dendritic cell differentiation”, European journal of immunology, Vol. 36/9, Wiley, Hoboken, https://doi.org/10.1002/eji.200636026
Steinhart, Z. and S. Angers (2018), “Wnt signaling in development and tissue homeostasis”, Development (Cambridge, England), Vol. 145/11, The Company of Biologists, Cambridge, https://doi.org/10.1242/dev.146589
Stewart, S., Gomez, A. W., Armstrong, B. E., Henner, A., & Stankunas, K. (2014). Sequential and Opposing Activities of Wnt and BMP Coordinate Zebrafish Bone Regeneration. Cell Reports, 6(3), 482–498. https://doi.org/10.1016/j.celrep.2014.01.010
Su, Y. T. et al. (2020), “Acid sphingomyelinase/ceramide mediates structural remodeling of cerebral artery and small mesenteric artery in simulated weightless rats”, Life Sciences, Vol. 243, Elsevier, Amsterdam, https://doi.org/10.1016/j.lfs.2019.117253
Tan, B. et al. (2022), “Changes in the histopathology and in the proteins related to the MAPK pathway in the brains of rats exposed to pre and postnatal radiofrequency radiation over four generations”, Journal of chemical neuroanatomy, Vol.126, Elsevier, Amsterdam, https://doi.org/10.1016/j.jchemneu.2022.102187
Tanabe S. (2015), “Signaling involved in stem cell reprogramming and differentiation”, World journal of stem cells, Vol, 7/7, Baishideng publishing group, Pleasanton, https://doi.org/10.4252/wjsc.v7.i7.992
Wang, D. et al. (2024), “Circular RNA HSDL2 promotes breast cancer progression via miR-7978 ZNF704 axis and regulating hippo signaling pathway”, Breast cancer research : BCR, Vol. 26/1, Springer, London https://doi.org/10.1186/s13058-024-01864-z
Wehner, D., & Weidinger, G. (2015). Signaling networks organizing regenerative growth of the zebrafish fin. Trends in Genetics, 31(6), 336–343. https://doi.org/10.1016/j.tig.2015.03.012
Wu, H. et al., (2023), “Molecular mechanisms of environmental exposures and human disease. Nature reviews” Genetics, Vol. 24/5, Springer, London, https://doi.org/10.1038/s41576-022-00569-3
Xia, Z., Li, Q. and Z. Tang (2023), “Network pharmacology, molecular docking, and experimental pharmacology explored Ermiao wan protected against periodontitis via the PI3K/AKT and NF-κB/MAPK signal pathways.” Journal of ethnopharmacology, Vol. 303, Elsevier, Amsterdam, https://doi.org/10.1016/j.jep.2022.115900
Yentrapalli, R. et al. (2013), “The PI3K/Akt/mTOR pathway is implicated in the premature senescence of primary human endothelial cells exposed to chronic radiation”, PloS one, Vol. 8/8, PLOS, San Francisco, https://doi.org/10.1371/journal.pone.0070024
Yue, J. and J. M. López (2020), “Understanding MAPK Signaling Pathways in Apoptosis”, International journal of molecular sciences, Vol. 21/7, Multidisciplinary Digital Publishing Institute, Basel, https://doi.org/10.3390/ijms21072346
Zhang, Y. et al. (2019), “Captopril attenuates TAC-induced heart failure via inhibiting Wnt3a/β-catenin and Jak2/Stat3 pathways”, Biomedicine & pharmacotherapy = Biomedecine & pharmacotherapie, Vol. 113, https://doi.org/10.1016/j.biopha.2019.108780
Zhou, X., Li, W. Y., and Wang, H. Y. (2017), “The roles and mechanisms of MST1/2 in the innate immune response.” Yi chuan = Hereditas, Vol. 39, https://doi.org/10.16288/j.yczz.17-066